Hhat (MGI:MGI:2444681)
Organism: Mus musculus
Type: Gene Ontology causal activity model

Annotated activities:
- Hhat acts causally upstream of or within protein palmitoylation [PMID 15075292]
- Hhat acts causally upstream of or within smoothened signaling pathway [PMID 15075292]
- Hhat has palmitoyltransferase activity [PMID 15075292]